Curated chemical-gene interactions, Comparative Toxicogenomics Database
Organism: Homo sapiens

Interactions in context:
- the compound inhibits the reaction [Capsaicin results in increased activity of TRPV1 protein] (PMID 21056583)

Compound: Xenon (MeSH D014978)
